Schematic representation of TLR and JAK-STAT pathways postulated in the slug I
Transcriptome analysis of air-breathing land slug, Incilaria fruhstorferi reveals functional insights into growth, immunity, and reproduction. Bharat Bhusan Patnaik, et al. BMC Genomics. 2019;20:154. PMC6390351, F8

The schematic representation of TLR and JAK-STAT pathways postulated in the slug I. fruhstorferi. IFNR, interferon receptor; JAK, janus kinase; SOCS, suppressor of cytokine signaling; STAT, signal transducer and activator of transcription; IRF, interferon regulatory factor; SR, scavenger receptors; FREP, fibrinogen-related protein; PGRP, peptidoglycan recognition protein; IRAK, interleukin-1 receptor-associated kinase; TRAF, tumor necrosis factor receptor associated factor; ECSIT, evolutionarily conserved signaling intermediate in Toll pathway; TAB, tumor growth factor-beta-activated kinase; TBK, TANK-binding kinase; IKK, IκB kinase; TAK, transforming growth factor-beta activated kinase; NF-κB, nuclear factor kappa B; AP, activator protein

Candidate Homo sapiens genes, from OCR of the figure and alias matching: IFNR, TRAF3, MYD88, TOLLIP, TRAF4, TAB2, TRAF6, ECSIT
Candidate Mus musculus genes, from OCR of the figure and alias matching: Traf3, Myd88, Tollip, Traf4, Tab2, Traf6, Ecsit
